ZNF823 (Homo sapiens): relations recorded in Comparative Toxicogenomics Database
Gene-to-gene relations here were derived automatically, often by joining two papers through a shared chemical. They need not mean that one gene acts on the other.

ZNF823 has its expression controlled by INS [PMID 28628672].
ZNF823 is affected by 2-palmitoylglycerol [PMID 37199045]; 3-isobutyl-1-methyl-7H-xanthine [PMID 28628672]; 5-aza-2'-deoxycytidine [PMID 23300844]; CGP 52608 [PMID 28238834]; Lactic Acid [PMID 30851411]; N(alpha)-methyl-L-tryptophan [PMID 31054353]; Silver [PMID 26014281]; Vincristine [PMID 23649840]; benzo[a]pyrene [PMID 27901495]; beta-naphthoflavone [PMID 32858204]; bisphenol A [PMID 28628672]; cadmium dichloride [PMID 26472689]; cisplatin [PMID 23300844, 27594783]; copper(II) sulfate [PMID 19549813]; curcumin [PMID 17999991]; cyclosporin A [PMID 25562108]; dexamethasone [PMID 28628672]; disodium selenite [PMID 18175754]; formaldehyde [PMID 20655997]; indometacin [PMID 28628672]; sunitinib [PMID 31533062]; temozolomide [PMID 31758290]; urethane [PMID 28818685]; vanadyl sulfate [PMID 16330358]; vorinostat [PMID 27188386].
ZNF823 is in a complex with RORA.